A drug

[Properties]
  Formula: C28H30N4O6. 2HCl
  Exact mass: 590.1699
  Mol weight: 591.48

[Efficacy]
  Antineoplastic, Topoisomerase I inhibitor

[Targets]
  TOP1

[Class]
  Antineoplastic
  DG01529  Topoisomerase inhibitor
  DG01526  Topoisomerase I inhibitor

This drug is Lurtotecan dihydrochloride (USAN).
KEGG drug D04822

[Classification]
  Drug groups > Antineoplastic > DG01529  Topoisomerase inhibitor > DG01526  Topoisomerase I inhibitor
  Target-based classification of drugs > Enzymes > Isomerases (EC5) > DNA topoisomerase > TOP1

[Comment]
  Camptothecine derivative

[Cross-references]
  CAS: 155773-58-3
  PubChem: 47206608
  LigandBox: D04822
